A KEGG ortholog group

Name of this ortholog: BEN domain-containing protein 5
KEGG ortholog K27354
Symbol: BEND5

[Genes in model organisms]
* Homo sapiens (human): BEND5
* Mus musculus (house mouse): Bend5
